ZBTB4 (zinc finger and BTB domain containing 4)
Signalling relations curated in SPIKE. Organism: Homo sapiens.

Upstream: MYC inhibits (-) ZBTB4 by transcription regulation. MYC putative target genes [Zeller 2006, PMID 17093053]
Downstream: ZBTB4 inhibits (-) CDKN1A by transcription regulation [Weber 2008, PMID 18451802]